Reaction: CPLX0-7679 (MNXM507139) + Zn(2+) (MNXM729215) = CPLX0-7680 (MNXM507140)
Not balanced or not checked.
Compounds:
- CPLX0-7679 (MNXM507139; seedM:cpd29130)
- Zn(2+) (MNXM729215; chebi:29105), Zn, charge 2, SMILES [Zn+2]
- CPLX0-7680 (MNXM507140; seedM:cpd29131)

The same reaction in each source database:
- ModelSEED: Zn2+ + CPLX0-7679 = CPLX0-7680

Names: RXN0-5354.c

Source identifiers: ModelSEED rxn28708
MetaNetX MNXR178451
